Methylphenidate
Rattus norvegicus, Comparative Toxicogenomics Database, MeSH D008774

Methylphenidate results in increased expression of mRNA:
- Adam1a, Adra1b, Cntn3, Cntn4, Fgf14, Gjb6, Grik2, Hmmr, Htr7, Itga6, Itpr2, Kcnk15, Kcnk3, Lamb1, Mmp14, Mpp3, Rab13, Shank2, Tgfb3, Timp2, Timp3 (PMID 17105903)
- Atg5, Bax, Bbc3, Becn1, Casp3, Casp8, Cdkn1a, Hmgb1, Il1b, Il6, Lamp2, Map1lc3b, Mtor (PMID 32746681)
- Egr1, Homer1 (PMID 16549270)
- Fos (PMID 19931852)

Methylphenidate affects the expression of mRNA:
- Arc, Bdnf (PMID 19222557)
- Mtor (PMID 21753012)

Methylphenidate results in decreased expression of mRNA:
- Creb1, Mapk1 (PMID 21753012)

Methylphenidate results in increased activity of protein:
- Cat (PMID 32746681)

Methylphenidate affects the expression of protein:
- Drd2 (PMID 17599397)

Methylphenidate results in decreased expression of protein:
- Fos (PMID 15916815)

Methylphenidate results in increased expression of protein:
- Fosb (PMID 15916815)

Interactions in context:
- [Fluoxetine co-treated with Methylphenidate] results in increased expression of CREB1 mRNA (PMID 21753012)
- [Fluoxetine co-treated with Methylphenidate] results in increased phosphorylation of CREB1 protein (PMID 21753012)
- [SCH 23390 binds to and results in decreased activity of DRD1 protein] which results in decreased susceptibility to Methylphenidate (PMID 11454915)
- [Raclopride binds to and results in decreased activity of DRD2 protein] which results in decreased susceptibility to Methylphenidate (PMID 11454915)
- [Fluoxetine co-treated with Methylphenidate] results in increased expression of EGR1 mRNA (PMID 21753012)
- Fluoxetine promotes the reaction [Methylphenidate results in increased expression of EGR1 mRNA] (PMID 19931852)
- Methylphenidate promotes the reaction [Amphetamine results in increased expression of EGR1 mRNA] (PMID 20020108)
- SCH 23390 inhibits the reaction [Methylphenidate results in increased expression of EGR1 mRNA] (PMID 16549270)
- [Fluoxetine co-treated with Methylphenidate] results in increased expression of FOS mRNA (PMID 21753012)
- Fluoxetine promotes the reaction [Methylphenidate results in increased expression of FOS mRNA] (PMID 19931852)
- SCH 23390 inhibits the reaction [Methylphenidate results in increased expression of HOMER1 mRNA] (PMID 16549270)
- [Fluoxetine co-treated with Methylphenidate] results in increased expression of MAPK1 mRNA (PMID 21753012)
- [Fluoxetine co-treated with Methylphenidate] results in increased phosphorylation of MAPK1 protein (PMID 21753012)
- [Fluoxetine co-treated with Methylphenidate] results in increased expression of MTOR mRNA (PMID 21753012)
- [Fluoxetine co-treated with Methylphenidate] results in increased phosphorylation of MTOR protein (PMID 21753012)

Effects on cell and tissue processes:
- Methylphenidate results in increased apoptotic process, in Kidney (PMID 32746681)
- Methylphenidate results in increased histamine secretion mediated by immunoglobulin, in Cerebral Cortex (PMID 18346050)
- [Methylphenidate results in increased negative regulation of testosterone biosynthetic process] which results in decreased abundance of Testosterone, in Liver (PMID 17105903)
- Methylphenidate results in increased spermatogenesis, in Testis, Spermatozoa (PMID 17105903)
- Methylphenidate results in increased superoxide dismutase activity, in Kidney (PMID 32746681)
- [Methylphenidate results in decreased testosterone biosynthetic process] which results in decreased abundance of Testosterone, in Testis (PMID 17105903)
